Curated chemical-gene interactions, Comparative Toxicogenomics Database (part 4 of 9)
Organism: Homo sapiens

- the compound inhibits the reaction [Hydrogen Peroxide results in decreased cellular metabolic process], in A549 Cells (PMID 35478211)
- the compound inhibits the reaction [N-arachidonoylalanine results in decreased cellular metabolic process], in Hypopharynx, Cell Line, Tumor (PMID 27411387)
- the compound inhibits the reaction [N-arachidonoylalanine results in decreased cellular metabolic process], in Larynx, Cell Line, Tumor (PMID 27411387)
- the compound inhibits the reaction [rubimaillin results in decreased cellular metabolic process], in Hep G2 Cells (PMID 35007525)
- the compound inhibits the reaction [synaptamide results in decreased cellular metabolic process], in Hypopharynx, Cell Line, Tumor (PMID 27411387)
- the compound inhibits the reaction [synaptamide results in decreased cellular metabolic process], in Larynx, Cell Line, Tumor (PMID 27411387)
- [[Vehicle Emissions results in increased abundance of Air Pollutants] which affects cellular metabolic process] which affects the abundance of the compound, in Lung (PMID 37141245)
- the compound deficiency promotes the reaction [monomethylarsonous acid results in increased cellular response to DNA damage stimulus], in Prostate, Cell Line (PMID 23301828)
- the compound inhibits the reaction [Particulate Matter results in increased cellular response to DNA damage stimulus], in Neurons, Cell Line, Tumor (PMID 28153600)
- the compound inhibits the reaction [rubimaillin results in increased cellular response to DNA damage stimulus], in Hep G2 Cells (PMID 35007525)
- [Tetrachloroethylene results in increased cellular response to oxidative stress] which results in increased abundance of the compound, in B-Lymphocytes (PMID 35156261)
- the compound inhibits the reaction [Doxorubicin results in increased cellular senescence], in MCF-7 Cells (PMID 22927544)
- the compound inhibits the reaction [Doxorubicin results in increased cellular senescence], in HCT116 Cells (PMID 22927544)
- [[Bicarbonates co-treated with the compound co-treated with Ascorbic Acid co-treated with lumacaftor co-treated with ivacaftor] results in increased cilium movement] which results in increased mucus secretion, in Bronchi, Epithelial Cells, Cells, Cultured (PMID 32374624)
- [Bicarbonates co-treated with the compound co-treated with Ascorbic Acid] results in increased cilium movement, in Bronchi, Epithelial Cells, Cells, Cultured (PMID 32374624)
- [[Bicarbonates co-treated with the compound co-treated with Ascorbic Acid] results in increased cilium movement] which results in increased mucus secretion, in Bronchi, Epithelial Cells, Cells, Cultured (PMID 32374624)
- [Bicarbonates co-treated with the compound] results in increased cilium movement, in Bronchi, Epithelial Cells, Cells, Cultured (PMID 32374624)
- [[Bicarbonates co-treated with the compound] results in increased cilium movement] which results in increased mucus secretion, in Bronchi, Epithelial Cells, Cells, Cultured (PMID 32374624)
- [25-hydroxycholesterol results in increased detection of oxidative stress] which results in decreased abundance of the compound, in Trophoblasts, Cell Line, Transformed (PMID 39197811)
- 3-(4-methylphenylsulfonyl)-2-propenenitrile inhibits the reaction [[IL1B protein results in increased detection of oxidative stress] which results in decreased abundance of the compound], in Cartilage, Articular, Chondrocytes (PMID 37943572)
- [Acetaminophen results in increased detection of oxidative stress] which results in decreased abundance of the compound, in Liver, Cell Line (PMID 20465405)
- Acetylcysteine inhibits the reaction [[Imatinib Mesylate results in increased detection of oxidative stress] which results in decreased abundance of the compound], in Hep G2 Cells (PMID 35190838)
- [Aluminum Hydroxide affects detection of oxidative stress] which results in increased abundance of the compound, in Cell Line, Tumor (PMID 39275926)
- [Aluminum Hydroxide affects detection of oxidative stress] which results in increased abundance of the compound, in Cell Line, Tumor, Neurons (PMID 39275926)
- ATF5 protein affects the reaction [[[lead acetate results in increased abundance of Lead] which results in increased detection of oxidative stress] which results in decreased abundance of the compound], in Neurons, Cell Line, Tumor (PMID 39547369)
- [Cadmium Chloride results in increased detection of oxidative stress] which results in decreased abundance of the compound, in Erythrocytes (PMID 37336463)
- [Cadmium results in increased detection of oxidative stress] which results in decreased abundance of the compound, in Bronchi, Epithelial Cells, Cell Line, Transformed (PMID 27186882)
- [Cisplatin results in increased detection of oxidative stress] which results in decreased abundance of the compound, in HEK293 Cells (PMID 34533242)
- Deferoxamine inhibits the reaction [[Paraquat results in increased detection of oxidative stress] which results in decreased abundance of the compound], in A549 Cells (PMID 37507096)
- ferrostatin-1 inhibits the reaction [[Nanotubes, Carbon results in increased detection of oxidative stress] which results in decreased abundance of the compound], in Lung, Cell Line, Tumor, Intracellular Space (PMID 39033796)
- ferrostatin-1 inhibits the reaction [[Paraquat results in increased detection of oxidative stress] which results in decreased abundance of the compound], in A549 Cells (PMID 37507096)
- ferrostatin-1 inhibits the reaction [[Valproic Acid results in increased detection of oxidative stress] which results in decreased abundance of the compound], in Hep G2 Cells (PMID 39147356)
- forsythoside B inhibits the reaction [[IL1B protein results in increased detection of oxidative stress] which results in decreased abundance of the compound], in Cartilage, Articular, Chondrocytes (PMID 37943572)
- [[genipin binds to Lysine] which results in increased detection of oxidative stress] which results in decreased abundance of the compound, in Hep G2 Cells (PMID 39914502)
- [genipin results in increased detection of oxidative stress] which results in decreased abundance of the compound, in Hep G2 Cells (PMID 39914502)
- [Hydrogen Peroxide results in increased detection of oxidative stress] which results in decreased abundance of the compound, in Stomach, Epithelial Cells, Cell Line (PMID 37121742)
- [IL1B protein results in increased detection of oxidative stress] which results in decreased abundance of the compound, in Cartilage, Articular, Chondrocytes (PMID 37943572)
- [Imatinib Mesylate results in increased detection of oxidative stress] which results in decreased abundance of the compound, in Hep G2 Cells (PMID 35190838)
- [[lead acetate results in increased abundance of Lead] which results in increased detection of oxidative stress] which results in decreased abundance of the compound, in Neurons, Cell Line, Tumor (PMID 39547369)
- liproxstatin-1 inhibits the reaction [[Paraquat results in increased detection of oxidative stress] which results in decreased abundance of the compound], in A549 Cells (PMID 37507096)
- [Metformin affects detection of oxidative stress] which results in decreased abundance of the compound, in Cell Line, Tumor (PMID 39275926)
- Metformin inhibits the reaction [[Aluminum Hydroxide affects detection of oxidative stress] which results in increased abundance of the compound], in Cell Line, Tumor (PMID 39275926)
- Metformin inhibits the reaction [[Aluminum Hydroxide affects detection of oxidative stress] which results in increased abundance of the compound], in Cell Line, Tumor, Neurons (PMID 39275926)
- [mono-(2-ethylhexyl)phthalate results in increased detection of oxidative stress] which results in decreased abundance of the compound, in HEK293 Cells (PMID 35510228)
- [Nanotubes, Carbon results in increased detection of oxidative stress] which results in decreased abundance of the compound, in Lung, Cell Line, Tumor, Intracellular Space (PMID 39033796)
- NFE2L2 protein inhibits the reaction [[Paraquat results in increased detection of oxidative stress] which results in decreased abundance of the compound], in A549 Cells (PMID 37507096)
- [Okadaic Acid results in increased detection of oxidative stress] which results in decreased abundance of the compound, in Retinal Pigment Epithelium, Cell Line (PMID 35577138)
- [Paraquat results in increased detection of oxidative stress] which results in decreased abundance of the compound, in A549 Cells (PMID 37507096)
- PPARGC1A protein inhibits the reaction [[Nanotubes, Carbon results in increased detection of oxidative stress] which results in decreased abundance of the compound], in Lung, Cell Line, Tumor, Intracellular Space (PMID 39033796)
- Quercetin inhibits the reaction [[mono-(2-ethylhexyl)phthalate results in increased detection of oxidative stress] which results in decreased abundance of the compound], in HEK293 Cells (PMID 35510228)
- rosamultin inhibits the reaction [[Cisplatin results in increased detection of oxidative stress] which results in decreased abundance of the compound], in HEK293 Cells (PMID 34533242)
- [Valproic Acid results in increased detection of oxidative stress] which results in decreased abundance of the compound, in Hep G2 Cells (PMID 39147356)
- vanillin inhibits the reaction [[Cadmium Chloride results in increased detection of oxidative stress] which results in decreased abundance of the compound], in Erythrocytes (PMID 37336463)
- [Zoledronic Acid results in increased detection of oxidative stress] which results in decreased abundance of the compound, in HEK293 Cells (PMID 35587103)
- the compound results in increased detoxification of arsenic-containing substance, in Plasma (PMID 24726863)
- the compound results in increased DNA catabolic process, in Cell Line, Tumor, Ovary (PMID 10897038)
- the compound inhibits the reaction [Particulate Matter results in increased DNA hypomethylation], in Neural Stem Cells, Cell Line, Tumor (PMID 27624276)
- the compound inhibits the reaction [Particulate Matter affects DNA methylation], in Neurons, Cell Line, Tumor (PMID 28153600)
- [the compound binds to 4-hydroxy-7-oxo-5-heptenoic acid lactone] which results in increased endothelial tube morphogenesis, in Human Umbilical Vein Endothelial Cells, Cells, Cultured (PMID 27806561)
- the compound inhibits the reaction [erastin results in increased ferroptosis], in Bone and Bones, Cell Line, Tumor (PMID 24439385)
- [2,3,5,6-tetrachlorohydroquinone results in increased glutathione biosynthetic process] which results in increased abundance of the compound, in Neurons, Cell Line, Tumor (PMID 30905860)
- Acetylcysteine inhibits the reaction [[Hydrogen Peroxide affects glutathione biosynthetic process] which results in increased abundance of the compound], in Retinal Pigment Epithelium, Cell Line (PMID 31157476)
- [Alpha-Amanitin affects glutathione biosynthetic process] which results in increased abundance of the compound, in Hep G2 Cells (PMID 32193566)
- [Aluminum results in decreased glutathione biosynthetic process] which results in decreased abundance of the compound, in Neural Stem Cells, Cell Line, Tumor (PMID 26989453)
- [Arsenic results in decreased glutathione biosynthetic process] which results in decreased abundance of the compound, in Neural Stem Cells, Cell Line, Tumor (PMID 26989453)
- [Artesunate results in decreased glutathione biosynthetic process] which results in decreased abundance of the compound, in Hepatic Stellate Cells, Cell Line (PMID 30551460)
- [Buthionine Sulfoximine affects glutathione biosynthetic process] which results in decreased abundance of the compound, in Hep G2 Cells (PMID 32193566)
- Buthionine Sulfoximine inhibits the reaction [[Alpha-Amanitin affects glutathione biosynthetic process] which results in increased abundance of the compound], in Hep G2 Cells (PMID 32193566)
- [[Cadmium Chloride results in increased abundance of Cadmium] which results in decreased glutathione biosynthetic process] which results in decreased abundance of the compound, in Monocytes, Cell Line (PMID 30359721)
- [Chloranil results in increased glutathione biosynthetic process] which results in increased abundance of the compound, in Neurons, Cell Line, Tumor (PMID 30905860)
- Chloroquine inhibits the reaction [[Artesunate results in decreased glutathione biosynthetic process] which results in decreased abundance of the compound], in Hepatic Stellate Cells, Cell Line (PMID 30551460)
- [Chloroquine results in increased glutathione biosynthetic process] which results in increased abundance of the compound, in Hepatic Stellate Cells, Cell Line (PMID 30551460)
- [[chromous chloride results in increased abundance of Chromium] which results in decreased glutathione biosynthetic process] which results in decreased abundance of the compound, in Monocytes, Cell Line (PMID 30359721)
- [Drugs, Chinese Herbal affects glutathione biosynthetic process] which results in decreased abundance of the compound, in Hepatocytes, Cell Line (PMID 31629066)
- [Drugs, Chinese Herbal affects glutathione biosynthetic process] which results in decreased abundance of the compound, in Hep G2 Cells (PMID 31629066)
- [Ethylmaleimide results in increased glutathione biosynthetic process] which results in increased abundance of the compound, in Neurons, Cell Line, Tumor (PMID 30905860)
- [Hydrogen Peroxide affects glutathione biosynthetic process] which results in increased abundance of the compound, in Retinal Pigment Epithelium, Cell Line (PMID 31157476)
- [icariside I affects glutathione biosynthetic process] which results in decreased abundance of the compound, in Hep G2 Cells (PMID 31629066)
- [icariside I affects glutathione biosynthetic process] which results in decreased abundance of the compound, in Hepatocytes, Cell Line (PMID 31629066)
- [Isoniazid affects glutathione biosynthetic process] which results in decreased abundance of the compound, in Hep G2 Cells (PMID 31332904)
- [[lead acetate results in increased abundance of Lead] which results in decreased glutathione biosynthetic process] which results in decreased abundance of the compound, in Neurons, Cell Line, Tumor (PMID 31874198)
- [lead chloride results in decreased glutathione biosynthetic process] which results in decreased abundance of the compound, in Monocytes, Cell Line (PMID 30359721)
- [Lead results in decreased glutathione biosynthetic process] which results in decreased abundance of the compound, in Neural Stem Cells, Cell Line, Tumor (PMID 26989453)
- luteolin-7-glucoside inhibits the reaction [[Hydrogen Peroxide affects glutathione biosynthetic process] which results in increased abundance of the compound], in Retinal Pigment Epithelium, Cell Line (PMID 31157476)
- [[Mercuric Chloride results in increased abundance of Mercury] which results in decreased glutathione biosynthetic process] which results in decreased abundance of the compound, in Monocytes, Cell Line (PMID 30359721)
- [Mercury results in decreased glutathione biosynthetic process] which results in decreased abundance of the compound, in Neural Stem Cells, Cell Line, Tumor (PMID 26989453)
- [[Metals, Heavy results in increased abundance of Cadmium] which results in decreased glutathione biosynthetic process] which results in decreased abundance of the compound, in Plasma (PMID 30359721)
- [[Metals, Heavy results in increased abundance of Chromium] which results in decreased glutathione biosynthetic process] which results in decreased abundance of the compound, in Plasma (PMID 30359721)
- [[Metals, Heavy results in increased abundance of Lead] which results in decreased glutathione biosynthetic process] which results in decreased abundance of the compound, in Plasma (PMID 30359721)
- [[Metals, Heavy results in increased abundance of Mercury] which results in decreased glutathione biosynthetic process] which results in decreased abundance of the compound, in Plasma (PMID 30359721)
- [Oxidopamine results in decreased glutathione biosynthetic process] which results in decreased secretion of the compound, in Neurons, Cell Line, Tumor (PMID 31176653)
- [Pentachlorophenol results in increased glutathione biosynthetic process] which results in increased abundance of the compound, in Neurons, Cell Line, Tumor (PMID 30905860)
- [potassium bromate results in decreased glutathione biosynthetic process] which results in decreased abundance of the compound, in Urothelium, Epithelial Cells, Cell Line, Transformed (PMID 23954263)
- PPIF protein affects the reaction [[[lead acetate results in increased abundance of Lead] which results in decreased glutathione biosynthetic process] which results in decreased abundance of the compound], in Neurons, Cell Line, Tumor (PMID 31874198)
- Quercetin inhibits the reaction [[Isoniazid affects glutathione biosynthetic process] which results in decreased abundance of the compound], in Hep G2 Cells (PMID 31332904)
- [Thimerosal results in decreased glutathione biosynthetic process] which results in decreased abundance of the compound, in Neural Stem Cells, Cell Line, Tumor (PMID 26989453)
- [tomentosin affects glutathione biosynthetic process] which results in increased abundance of the compound, in Stomach, Cell Line, Tumor (PMID 32227673)
- tricetin inhibits the reaction [[Oxidopamine results in decreased glutathione biosynthetic process] which results in decreased secretion of the compound], in Neurons, Cell Line, Tumor (PMID 31176653)
- 4'-hydroxydiclofenac promotes the reaction [[Hydrogen Peroxide co-treated with MPO protein co-treated with the compound] results in increased glutathione derivative biosynthetic process] (PMID 28754375)
- [4-oxo-2-nonenal binds to the compound] which results in increased glutathione derivative biosynthetic process, in Endothelium, Vascular, Cell Line (PMID 31144504)
- [Carbonyl Cyanide p-Trifluoromethoxyphenylhydrazone results in increased glutathione derivative biosynthetic process] which results in decreased abundance of the compound, in Leukocytes, Cell Line, Tumor (PMID 26115783)
- desmethylnaproxen promotes the reaction [[Hydrogen Peroxide co-treated with MPO protein co-treated with the compound] results in increased glutathione derivative biosynthetic process] (PMID 28754375)
- Dicumarol inhibits the reaction [NQO1 protein inhibits the reaction [[[GSTP1 protein co-treated with the compound] results in increased metabolism of amodiaquine quinoneimine] which results in increased glutathione derivative biosynthetic process]], in Microsomes, Liver (PMID 28478157)
- Dicumarol inhibits the reaction [NQO1 protein inhibits the reaction [[[GSTP1 protein co-treated with the compound] results in increased metabolism of desethylamodiaquine] which results in increased glutathione derivative biosynthetic process]], in Microsomes, Liver (PMID 28478157)
- [[GSTA2 protein co-treated with the compound] results in increased metabolism of amodiaquine quinoneimine] which results in increased glutathione derivative biosynthetic process, in Microsomes, Liver (PMID 28478157)
- [[GSTA2 protein co-treated with the compound] results in increased metabolism of desethylamodiaquine] which results in increased glutathione derivative biosynthetic process, in Microsomes, Liver (PMID 28478157)
- [[GSTA4 protein co-treated with the compound] results in increased metabolism of amodiaquine quinoneimine] which results in increased glutathione derivative biosynthetic process, in Microsomes, Liver (PMID 28478157)
- [[GSTA4 protein co-treated with the compound] results in increased metabolism of desethylamodiaquine] which results in increased glutathione derivative biosynthetic process, in Microsomes, Liver (PMID 28478157)
- [[GSTM2 protein co-treated with the compound] results in increased metabolism of amodiaquine quinoneimine] which results in increased glutathione derivative biosynthetic process, in Microsomes, Liver (PMID 28478157)
- [[GSTM2 protein co-treated with the compound] results in increased metabolism of desethylamodiaquine] which results in increased glutathione derivative biosynthetic process, in Microsomes, Liver (PMID 28478157)
- [[GSTM4 protein co-treated with the compound] results in increased metabolism of amodiaquine quinoneimine] which results in increased glutathione derivative biosynthetic process, in Microsomes, Liver (PMID 28478157)
- [[GSTM4 protein co-treated with the compound] results in increased metabolism of desethylamodiaquine] which results in increased glutathione derivative biosynthetic process, in Microsomes, Liver (PMID 28478157)
- [[GSTP1 protein co-treated with the compound] results in increased metabolism of amodiaquine quinoneimine] which results in increased glutathione derivative biosynthetic process, in Microsomes, Liver (PMID 28478157)
- [[GSTP1 protein co-treated with the compound] results in increased metabolism of desethylamodiaquine] which results in increased glutathione derivative biosynthetic process, in Microsomes, Liver (PMID 28478157)
- [Hydrogen Peroxide co-treated with MPO protein co-treated with the compound] results in increased glutathione derivative biosynthetic process (PMID 28754375)
- [[Hydrogen Peroxide results in increased activity of MPO protein] which results in increased oxidation of the compound] which results in increased glutathione derivative biosynthetic process (PMID 28754375)
- NQO1 protein inhibits the reaction [[[GSTP1 protein co-treated with the compound] results in increased metabolism of amodiaquine quinoneimine] which results in increased glutathione derivative biosynthetic process], in Microsomes, Liver (PMID 28478157)
- NQO1 protein inhibits the reaction [[[GSTP1 protein co-treated with the compound] results in increased metabolism of desethylamodiaquine] which results in increased glutathione derivative biosynthetic process], in Microsomes, Liver (PMID 28478157)
- [10-nitro-oleic acid results in increased glutathione metabolic process] which results in decreased abundance of the compound, in Mammary Glands, Human, Cell Line, Tumor (PMID 29158255)
- [1,12-benzoperylene results in increased glutathione metabolic process] which results in decreased abundance of the compound, in Alveolar Epithelial Cells, Cell Line (PMID 29526570)
- 1-(2-(3,4-dichlorophenyl)ethyl)-4-methylpiperazine promotes the reaction [[ochratoxin A affects glutathione metabolic process] which results in decreased abundance of the compound], in Kidney Tubules, Proximal, Cell Line, Tumor (PMID 38896176)
- [1,2,5,6-dibenzanthracene results in increased glutathione metabolic process] which results in decreased abundance of the compound, in Alveolar Epithelial Cells, Cell Line (PMID 29526570)
- 1,2-Dihydroxybenzene-3,5-Disulfonic Acid Disodium Salt inhibits the reaction [[Doxorubicin results in increased glutathione metabolic process] which results in decreased abundance of the compound], in Lung, Epithelial Cells, Cell Line, Tumor (PMID 26607004)
- 1,2-Dihydroxybenzene-3,5-Disulfonic Acid Disodium Salt inhibits the reaction [[Doxorubicin results in increased glutathione metabolic process] which results in decreased abundance of the compound], in Hep G2 Cells (PMID 26607004)
- 1,2-Dihydroxybenzene-3,5-Disulfonic Acid Disodium Salt inhibits the reaction [[doxorubicin-transferrin conjugate results in increased glutathione metabolic process] which results in decreased abundance of the compound], in Lung, Epithelial Cells, Cell Line, Tumor (PMID 26607004)
- 1,2-Dihydroxybenzene-3,5-Disulfonic Acid Disodium Salt inhibits the reaction [[doxorubicin-transferrin conjugate results in increased glutathione metabolic process] which results in decreased abundance of the compound], in Hep G2 Cells (PMID 26607004)
- [1-(3,4-methylenedioxybenzyl)piperazine affects glutathione metabolic process] which results in decreased abundance of the compound, in Cell Line, Tumor (PMID 25900438)
- [1,3-dichloro-2-propanol results in increased glutathione metabolic process] which results in decreased abundance of the compound, in Hep G2 Cells (PMID 35870111)
- [1-(3-trifluoromethylphenyl)piperazine affects glutathione metabolic process] which results in decreased abundance of the compound, in Cell Line, Tumor (PMID 25900438)
- [1-(4-methoxyphenyl)piperazine affects glutathione metabolic process] which results in decreased abundance of the compound, in Cell Line, Tumor (PMID 25900438)
- [1-hexadecyl-3-methylimidazolium chloride results in increased glutathione metabolic process] which results in decreased abundance of the compound, in Hep G2 Cells (PMID 29842889)
- [1-Methyl-4-phenylpyridinium results in increased glutathione metabolic process] which results in decreased abundance of the compound, in Neural Stem Cells, Cell Line, Tumor (PMID 30513525)
- [1-Methyl-4-phenylpyridinium results in increased glutathione metabolic process] which results in increased abundance of the compound, in Neural Stem Cells, Cell Line, Tumor (PMID 30965670)
- [1-nitropyrene affects glutathione metabolic process] which results in decreased abundance of the compound, in Lung, Cell Line, Tumor (PMID 28633978)
- [1-nitropyrene affects glutathione metabolic process] which results in decreased abundance of the compound, in Trophoblasts, Cell Line, Transformed (PMID 37993079)
- [1-nitropyrene affects glutathione metabolic process] which results in decreased abundance of the compound, in Placenta, Cell Line, Tumor (PMID 37993079)
- [(1-pentyl-1H-indol-3-yl)(2,2,3,3-tetramethylcyclopropyl)methanone results in increased glutathione metabolic process] which results in increased abundance of the compound, in Decidua, Fibroblasts, Cells, Cultured (PMID 30502353)
- [2,2'-azobis(2-amidinopropane) results in increased glutathione metabolic process] which results in decreased abundance of the compound, in Skin, Melanocytes, Cell Line, Tumor (PMID 30555576)
- [2,2'-Dipyridyl affects glutathione metabolic process] which results in decreased abundance of the compound, in HCT116 Cells (PMID 26945724)
- [2-(4-iodo-2,5-dimethoxyphenyl)-N-(2-methoxybenzyl)ethanamine affects glutathione metabolic process] which results in decreased abundance of the compound, in Neurons, Cell Line, Tumor, Intracellular Space (PMID 39956257)
- 2-(4-morpholinyl)-8-phenyl-4H-1-benzopyran-4-one inhibits the reaction [[salvin results in increased glutathione metabolic process] which results in increased abundance of the compound], in Neural Stem Cells, Cell Line, Tumor (PMID 26686574)
- [2-amino-3-methylimidazo(4,5-f)quinoline affects glutathione metabolic process] which results in decreased abundance of the compound, in Neurons, Cell Line, Tumor (PMID 35985368)
- [2''-galloylhyperin affects glutathione metabolic process] which results in increased abundance of the compound, in Hep G2 Cells (PMID 28213291)
- 2''-galloylhyperin inhibits the reaction [[Hydrogen Peroxide affects glutathione metabolic process] which results in decreased abundance of the compound], in Hep G2 Cells (PMID 28213291)
- 2-phenylacetylenesulfonamide inhibits the reaction [solanesol inhibits the reaction [[Ethanol results in decreased glutathione metabolic process] which results in decreased abundance of the compound]], in Hepatocytes, Cell Line (PMID 25645596)
- 2-tert-butylhydroquinone inhibits the reaction [[CP-673,451 results in increased glutathione metabolic process] which results in decreased abundance of the compound], in A549 Cells (PMID 29857117)
- 2-tert-butylhydroquinone inhibits the reaction [[sodium arsenite affects glutathione metabolic process] which results in decreased abundance of the compound], in Bronchi, Epithelial Cells, Cell Line, Transformed (PMID 27774770)

Compound: Glutathione (MeSH D005978)
